2-butanol
Macaca mulatta, Comparative Toxicogenomics Database, MeSH C043958

Interactions in context:
- ADH1A protein binds to and results in increased metabolism of 2-butanol (PMID 1618764)
